6 reactions in ModelSEED biochemistry, ordered through shared intermediates.

1. O2 + Catechol => 2 H+ + cis,cis-Muconate
  Catechol:oxygen 1,2-oxidoreductase(decyclizing), rxn00588; EC 1.13.11.1
2. H+ + cis,cis-Muconate <=> (S)-5-Oxo-2,5-dihydrofuran-2-acetate
  2,5-Dihydro-5-oxofuran-2-acetate lyase (decyclizing), rxn15641; EC 5.5.1.1; dG'0 -1.9 +/- 0.8 kcal/mol (openTECR)
3. (S)-5-Oxo-2,5-dihydrofuran-2-acetate => H+ + 3-oxoadipate-enol-lactone
  (S)-5-oxo-2,5-dihydrofuran-2-acetate delta3-delat2-isomerase, rxn15642; EC 5.3.3.4
4. H2O + 3-oxoadipate-enol-lactone <=> 3-Oxoadipate
  4-carboxymethylbut-3-en-4-olide enol-lactonohydrolase, rxn02144; EC 3.1.1.24
5. Muconolactone <=> H+ + cis,cis-Muconate
  2,5-Dihydro-5-oxofuran-2-acetate lyase (decyclizing), rxn02782; EC 5.5.1.1; dG'0 1.9 +/- 0.8 kcal/mol (openTECR)
6. Muconolactone => H+ + 3-oxoadipate-enol-lactone
  5-oxo-2,5-dihydrofuran-2-acetate delta3-delat2-isomerase, rxn02971; EC 5.3.3.4

The MetaCyc pathway above is catechol degradation to β-ketoadipate.
Classes: Mandelate Degradation; Catechol Degradation; Aromatic Compound Degradation; Degradation/Utilization/Assimilation
Contained in: catechol degradation III (ortho-cleavage pathway); superpathway of salicylate degradation; aromatic compounds degradation via β-ketoadipate; mandelate degradation to acetyl-CoA; superpathway of aromatic compound degradation via 3-oxoadipate